FUT8 (Homo sapiens): relations recorded in KEGG
Pathway Commons derived these pairs by rule from the database's reactions. Any PMIDs belong to those reactions, and may not test the pair.

FUT8 catalyses a step that follows the step catalysed by POFUT1.
FUT8 catalyses a step that precedes the step catalysed by POFUT1.